HLA-G: innate immunity interactions
Curated in InnateDB. Organism: Homo sapiens.

KIR2DL4 physically associates with HLA-G (physical association; KIR2DL4 DNA). pull down, lymphocyte, chronic myeloid leukemia cell line, PMID 16487070